Pathway figure: Metals and molecular carcinogenesis
Paper: Metals and molecular carcinogenesis. Yusha Zhu, et al. Carcinogenesis. 2020 Sep;41(9):1161-1172. PMC7513952, F5
Automatic matches of the figure's words to Homo sapiens gene names (unchecked): VHL

Caption: Ni displacing Fe in prolyl-hydroxylase and activating HIF signaling pathway. HIF can be hydroxylated by a class of prolyl-hydroxylase to be targeted for proteasomal degradation mediated by VHL. Ni can replace Fe from the enzyme and inhibit its activity, subsequently stabilizing HIF-1α and activating HIF signaling pathway. Fe, iron; Ni, nickel; VHL, von Hippel–Lindau. Figures are created with Biorender.com.
